Pathway figure: Genomic landscape of small intestine neuroendocrine tumors
Paper: The genomic landscape of small intestine neuroendocrine tumors. Michaela S. Banck, et al. J Clin Invest. 2013 Jun 3;123(6):2502-2508. PMC3668835, F4
Possible Homo sapiens genes, matched automatically to the figure's text: FLT3, FGFR2, ERBB2, PIK3CA, SRC, AKT1, AKT2, MTOR

Caption: Cancer therapeutics target multiple proteins in connected signaling cascades. Candidate therapeutically actionable genome alterations were noted in 72% of SI-NET patients. FLT3, fms-like tyrosine kinase receptor 3.
